MNXR155539: Diacylglycerol acylhydrolase (18:1(9Z)/14:0)

Reaction: 1,2-Diacyl-sn-glycerol(18:1(9Z)/14:0) (MNXM1091541) + H2O (WATER) = 1-monoacylglycerol (18:1(9Z)) (MNXM147360) + tetradecanoate (MNXM314)
Not balanced or not checked.
Compounds:
- 1,2-Diacyl-sn-glycerol(18:1(9Z)/14:0) (MNXM1091541; biggM:12dgr1819Z140)
- H2O (WATER; mnx:WATER), H2O, charge 0, SMILES [H]O[H]
- 1-monoacylglycerol (18:1(9Z)) (MNXM147360; biggM:mag1819Z)
- tetradecanoate (MNXM314; chebi:30807), C14H27O2, charge -1, SMILES CCCCCCCCCCCCCC(=O)[O-]

The same reaction in each source database:
- BiGG DAGAH_OLE_MYRS_c (Diacylglycerol acylhydrolase (18:1(9Z)/14:0)): H+ + Tetradecanoate (n-C14:0) + 1-monoacylglycerol (18:1(9Z)) = H2O H2O + 1,2-Diacyl-sn-glycerol(18:1(9Z)/14:0)
